Reactions with no subsystem in Rhodotorula toruloides (part 13 of 20)
Subsystem of rhto, a genome-scale metabolic model of Rhodotorula toruloides. It holds 2946 reactions and 324 genes.

1855. 1-phosphatidyl-1D-myo-inositol 4,5-bisphosphate (1-18:1, 2-18:1) SLIME rxn (t_1467)
   1-phosphatidyl-1D-myo-inositol 4,5-bisphosphate (1-18:1, 2-18:1) => 0.8631 1-phosphatidyl-1D-myo-inositol backbone + 0.56492 C18:1 chain  (cytoplasm)

1856. 1-phosphatidyl-1D-myo-inositol 4-phosphate (1-16:0, 2-16:1) transport, cell envelope-cytoplasm (r_3624)
   1-phosphatidyl-1D-myo-inositol 4-phosphate (1-16:0, 2-16:1) [cell envelope] <=> 1-phosphatidyl-1D-myo-inositol 4-phosphate (1-16:0, 2-16:1) [cytoplasm]
   Note: Modeling reaction required for intercellular transport, gene unknown

1857. 1-phosphatidyl-1D-myo-inositol 4-phosphate (1-16:0, 2-16:1) SLIME rxn (t_1484)
   1-phosphatidyl-1D-myo-inositol 4-phosphate (1-16:0, 2-16:1) => 0.809 1-phosphatidyl-1D-myo-inositol backbone + 0.25642 C16:0 chain + 0.2544 C16:1 chain  (cytoplasm)

1858. 1-phosphatidyl-1D-myo-inositol 4-phosphate (1-16:1, 2-16:1) transport, cell envelope-cytoplasm (r_3625)
   1-phosphatidyl-1D-myo-inositol 4-phosphate (1-16:1, 2-16:1) [cell envelope] <=> 1-phosphatidyl-1D-myo-inositol 4-phosphate (1-16:1, 2-16:1) [cytoplasm]
   Note: Modeling reaction required for intercellular transport, gene unknown

1859. 1-phosphatidyl-1D-myo-inositol 4-phosphate (1-16:1, 2-16:1) SLIME rxn (t_1485)
   1-phosphatidyl-1D-myo-inositol 4-phosphate (1-16:1, 2-16:1) => 0.80698 1-phosphatidyl-1D-myo-inositol backbone + 0.5088 C16:1 chain  (cytoplasm)

1860. 1-phosphatidyl-1D-myo-inositol 4-phosphate (1-18:0, 2-16:1) transport, cell envelope-cytoplasm (r_3626)
   1-phosphatidyl-1D-myo-inositol 4-phosphate (1-18:0, 2-16:1) [cell envelope] <=> 1-phosphatidyl-1D-myo-inositol 4-phosphate (1-18:0, 2-16:1) [cytoplasm]
   Note: Modeling reaction required for intercellular transport, gene unknown

1861. 1-phosphatidyl-1D-myo-inositol 4-phosphate (1-18:0, 2-16:1) SLIME rxn (t_1486)
   1-phosphatidyl-1D-myo-inositol 4-phosphate (1-18:0, 2-16:1) => 0.83706 1-phosphatidyl-1D-myo-inositol backbone + 0.2544 C16:1 chain + 0.28448 C18:0 chain  (cytoplasm)

1862. 1-phosphatidyl-1D-myo-inositol 4-phosphate (1-18:1, 2-16:1) transport, cell envelope-cytoplasm (r_3627)
   1-phosphatidyl-1D-myo-inositol 4-phosphate (1-18:1, 2-16:1) [cell envelope] <=> 1-phosphatidyl-1D-myo-inositol 4-phosphate (1-18:1, 2-16:1) [cytoplasm]
   Note: Modeling reaction required for intercellular transport, gene unknown

1863. 1-phosphatidyl-1D-myo-inositol 4-phosphate (1-18:1, 2-16:1) SLIME rxn (t_1487)
   1-phosphatidyl-1D-myo-inositol 4-phosphate (1-18:1, 2-16:1) => 0.83504 1-phosphatidyl-1D-myo-inositol backbone + 0.2544 C16:1 chain + 0.28246 C18:1 chain  (cytoplasm)

1864. 1-phosphatidyl-1D-myo-inositol 4-phosphate (1-16:0, 2-18:1) transport, cell envelope-cytoplasm (r_3628)
   1-phosphatidyl-1D-myo-inositol 4-phosphate (1-16:0, 2-18:1) [cell envelope] <=> 1-phosphatidyl-1D-myo-inositol 4-phosphate (1-16:0, 2-18:1) [cytoplasm]
   Note: Modeling reaction required for intercellular transport, gene unknown

1865. 1-phosphatidyl-1D-myo-inositol 4-phosphate (1-16:0, 2-18:1) SLIME rxn (t_1488)
   1-phosphatidyl-1D-myo-inositol 4-phosphate (1-16:0, 2-18:1) => 0.83706 1-phosphatidyl-1D-myo-inositol backbone + 0.25642 C16:0 chain + 0.28246 C18:1 chain  (cytoplasm)

1866. 1-phosphatidyl-1D-myo-inositol 4-phosphate (1-16:1, 2-18:1) transport, cell envelope-cytoplasm (r_3629)
   1-phosphatidyl-1D-myo-inositol 4-phosphate (1-16:1, 2-18:1) [cell envelope] <=> 1-phosphatidyl-1D-myo-inositol 4-phosphate (1-16:1, 2-18:1) [cytoplasm]
   Note: Modeling reaction required for intercellular transport, gene unknown

1867. 1-phosphatidyl-1D-myo-inositol 4-phosphate (1-16:1, 2-18:1) SLIME rxn (t_1489)
   1-phosphatidyl-1D-myo-inositol 4-phosphate (1-16:1, 2-18:1) => 0.83504 1-phosphatidyl-1D-myo-inositol backbone + 0.2544 C16:1 chain + 0.28246 C18:1 chain  (cytoplasm)

1868. 1-phosphatidyl-1D-myo-inositol 4-phosphate (1-18:0, 2-18:1) transport, cell envelope-cytoplasm (r_3630)
   1-phosphatidyl-1D-myo-inositol 4-phosphate (1-18:0, 2-18:1) [cell envelope] <=> 1-phosphatidyl-1D-myo-inositol 4-phosphate (1-18:0, 2-18:1) [cytoplasm]
   Note: Modeling reaction required for intercellular transport, gene unknown

1869. 1-phosphatidyl-1D-myo-inositol 4-phosphate (1-18:0, 2-18:1) SLIME rxn (t_1490)
   1-phosphatidyl-1D-myo-inositol 4-phosphate (1-18:0, 2-18:1) => 0.86512 1-phosphatidyl-1D-myo-inositol backbone + 0.28448 C18:0 chain + 0.28246 C18:1 chain  (cytoplasm)

1870. 1-phosphatidyl-1D-myo-inositol 4-phosphate (1-18:1, 2-18:1) transport, cell envelope-cytoplasm (r_3631)
   1-phosphatidyl-1D-myo-inositol 4-phosphate (1-18:1, 2-18:1) [cell envelope] <=> 1-phosphatidyl-1D-myo-inositol 4-phosphate (1-18:1, 2-18:1) [cytoplasm]
   Note: Modeling reaction required for intercellular transport, gene unknown

1871. 1-phosphatidyl-1D-myo-inositol 4-phosphate (1-18:1, 2-18:1) SLIME rxn (t_1491)
   1-phosphatidyl-1D-myo-inositol 4-phosphate (1-18:1, 2-18:1) => 0.8631 1-phosphatidyl-1D-myo-inositol backbone + 0.56492 C18:1 chain  (cytoplasm)

1872. diglyceride (1-16:0, 2-16:1) transport, nucleus-cytoplasm (r_3640)
   diglyceride (1-16:0, 2-16:1) [nucleus] <=> diglyceride (1-16:0, 2-16:1) [cytoplasm]
   Note: Modeling reaction required for intercellular transport, gene unknown

1873. diglyceride (1-16:0, 2-16:1) transport, cytoplasm-ER membrane (r_3554)
   diglyceride (1-16:0, 2-16:1) [cytoplasm] <=> diglyceride (1-16:0, 2-16:1) [endoplasmic reticulum membrane]
   Note: Modeling reaction required for intercellular transport, gene unknown

1874. diglyceride (1-16:0, 2-16:1) [endoplasmic reticulum membrane] SLIME rxn (r_4088)
   diglyceride (1-16:0, 2-16:1) [endoplasmic reticulum membrane] => 0.56892 diglyceride backbone [endoplasmic reticulum membrane] + 0.25643 C16:0 chain [cytoplasm] + 0.25441 C16:1 chain [cytoplasm]
   Note: SLIME reaction

1875. diglyceride transport (r_4058)
   diglyceride backbone [endoplasmic reticulum membrane] => diglyceride backbone [cytoplasm]
   Note: Modeling reaction required for intercellular transport, gene unknown

1876. diglyceride (1-16:0, 2-16:1) transport, cytoplasm-lipid particle (r_3588)
   diglyceride (1-16:0, 2-16:1) [cytoplasm] <=> diglyceride (1-16:0, 2-16:1) [lipid particle]
   Note: Modeling reaction required for intercellular transport, gene unknown

1877. diglyceride (1-16:0, 2-16:1) transport, mitochondrial membrane-cytoplasm (r_3672)
   diglyceride (1-16:0, 2-16:1) [mitochondrial membrane] <=> diglyceride (1-16:0, 2-16:1) [cytoplasm]
   Note: Modeling reaction required for intercellular transport, gene unknown

1878. diglyceride (1-16:0, 2-16:1) SLIME rxn (t_1650)
   diglyceride (1-16:0, 2-16:1) => 0.56688 diglyceride backbone + 0.25642 C16:0 chain + 0.2544 C16:1 chain  (cytoplasm)

1879. diglyceride (1-16:1, 2-16:1) transport, nucleus-cytoplasm (r_3641)
   diglyceride (1-16:1, 2-16:1) [nucleus] <=> diglyceride (1-16:1, 2-16:1) [cytoplasm]
   Note: Modeling reaction required for intercellular transport, gene unknown

1880. diglyceride (1-16:1, 2-16:1) transport, cytoplasm-ER membrane (r_3555)
   diglyceride (1-16:1, 2-16:1) [cytoplasm] <=> diglyceride (1-16:1, 2-16:1) [endoplasmic reticulum membrane]
   Note: Modeling reaction required for intercellular transport, gene unknown

1881. diglyceride (1-16:1, 2-16:1) [endoplasmic reticulum membrane] SLIME rxn (r_4090)
   diglyceride (1-16:1, 2-16:1) [endoplasmic reticulum membrane] => 0.56489 diglyceride backbone [endoplasmic reticulum membrane] + 0.50883 C16:1 chain [cytoplasm]
   Note: SLIME reaction

1882. diglyceride (1-16:1, 2-16:1) transport, cytoplasm-lipid particle (r_3589)
   diglyceride (1-16:1, 2-16:1) [cytoplasm] <=> diglyceride (1-16:1, 2-16:1) [lipid particle]
   Note: Modeling reaction required for intercellular transport, gene unknown

1883. diglyceride (1-16:1, 2-16:1) transport, mitochondrial membrane-cytoplasm (r_3673)
   diglyceride (1-16:1, 2-16:1) [mitochondrial membrane] <=> diglyceride (1-16:1, 2-16:1) [cytoplasm]
   Note: Modeling reaction required for intercellular transport, gene unknown

1884. diglyceride (1-16:1, 2-16:1) SLIME rxn (t_1651)
   diglyceride (1-16:1, 2-16:1) => 0.56486 diglyceride backbone + 0.5088 C16:1 chain  (cytoplasm)

1885. diglyceride (1-18:0, 2-16:1) transport, nucleus-cytoplasm (r_3642)
   diglyceride (1-18:0, 2-16:1) [nucleus] <=> diglyceride (1-18:0, 2-16:1) [cytoplasm]
   Note: Modeling reaction required for intercellular transport, gene unknown

1886. diglyceride (1-18:0, 2-16:1) transport, cytoplasm-ER membrane (r_3556)
   diglyceride (1-18:0, 2-16:1) [cytoplasm] <=> diglyceride (1-18:0, 2-16:1) [endoplasmic reticulum membrane]
   Note: Modeling reaction required for intercellular transport, gene unknown

1887. diglyceride (1-18:0, 2-16:1) [endoplasmic reticulum membrane] SLIME rxn (r_4092)
   diglyceride (1-18:0, 2-16:1) [endoplasmic reticulum membrane] => 0.59496 diglyceride backbone [endoplasmic reticulum membrane] + 0.25441 C16:1 chain [cytoplasm] + 0.28448 C18:0 chain [cytoplasm]
   Note: SLIME reaction

1888. diglyceride (1-18:0, 2-16:1) transport, cytoplasm-lipid particle (r_3590)
   diglyceride (1-18:0, 2-16:1) [cytoplasm] <=> diglyceride (1-18:0, 2-16:1) [lipid particle]
   Note: Modeling reaction required for intercellular transport, gene unknown

1889. diglyceride (1-18:0, 2-16:1) transport, mitochondrial membrane-cytoplasm (r_3674)
   diglyceride (1-18:0, 2-16:1) [mitochondrial membrane] <=> diglyceride (1-18:0, 2-16:1) [cytoplasm]
   Note: Modeling reaction required for intercellular transport, gene unknown

1890. diglyceride (1-18:0, 2-16:1) SLIME rxn (t_1652)
   diglyceride (1-18:0, 2-16:1) => 0.59494 diglyceride backbone + 0.2544 C16:1 chain + 0.28448 C18:0 chain  (cytoplasm)

1891. diglyceride (1-18:1, 2-16:1) transport, nucleus-cytoplasm (r_3643)
   diglyceride (1-18:1, 2-16:1) [nucleus] <=> diglyceride (1-18:1, 2-16:1) [cytoplasm]
   Note: Modeling reaction required for intercellular transport, gene unknown

1892. diglyceride (1-18:1, 2-16:1) transport, cytoplasm-ER membrane (r_3557)
   diglyceride (1-18:1, 2-16:1) [cytoplasm] <=> diglyceride (1-18:1, 2-16:1) [endoplasmic reticulum membrane]
   Note: Modeling reaction required for intercellular transport, gene unknown

1893. diglyceride (1-18:1, 2-16:1) [endoplasmic reticulum membrane] SLIME rxn (r_4094)
   diglyceride (1-18:1, 2-16:1) [endoplasmic reticulum membrane] => 0.59294 diglyceride backbone [endoplasmic reticulum membrane] + 0.25441 C16:1 chain [cytoplasm] + 0.28247 C18:1 chain [cytoplasm]
   Note: SLIME reaction

1894. diglyceride (1-18:1, 2-16:1) transport, cytoplasm-lipid particle (r_3591)
   diglyceride (1-18:1, 2-16:1) [cytoplasm] <=> diglyceride (1-18:1, 2-16:1) [lipid particle]
   Note: Modeling reaction required for intercellular transport, gene unknown

1895. diglyceride (1-18:1, 2-16:1) transport, mitochondrial membrane-cytoplasm (r_3675)
   diglyceride (1-18:1, 2-16:1) [mitochondrial membrane] <=> diglyceride (1-18:1, 2-16:1) [cytoplasm]
   Note: Modeling reaction required for intercellular transport, gene unknown

1896. diglyceride (1-18:1, 2-16:1) SLIME rxn (t_1653)
   diglyceride (1-18:1, 2-16:1) => 0.59292 diglyceride backbone + 0.2544 C16:1 chain + 0.28246 C18:1 chain  (cytoplasm)

1897. diglyceride (1-16:0, 2-18:1) transport, nucleus-cytoplasm (r_3644)
   diglyceride (1-16:0, 2-18:1) [nucleus] <=> diglyceride (1-16:0, 2-18:1) [cytoplasm]
   Note: Modeling reaction required for intercellular transport, gene unknown

1898. diglyceride (1-16:0, 2-18:1) transport, cytoplasm-ER membrane (r_3558)
   diglyceride (1-16:0, 2-18:1) [cytoplasm] <=> diglyceride (1-16:0, 2-18:1) [endoplasmic reticulum membrane]
   Note: Modeling reaction required for intercellular transport, gene unknown

1899. diglyceride (1-16:0, 2-18:1) [endoplasmic reticulum membrane] SLIME rxn (r_4089)
   diglyceride (1-16:0, 2-18:1) [endoplasmic reticulum membrane] => 0.59496 diglyceride backbone [endoplasmic reticulum membrane] + 0.25643 C16:0 chain [cytoplasm] + 0.28247 C18:1 chain [cytoplasm]
   Note: SLIME reaction

1900. diglyceride (1-16:0, 2-18:1) transport, cytoplasm-lipid particle (r_3592)
   diglyceride (1-16:0, 2-18:1) [cytoplasm] <=> diglyceride (1-16:0, 2-18:1) [lipid particle]
   Note: Modeling reaction required for intercellular transport, gene unknown

1901. DAG lipase (1-16:0, 2-18:1), lipid particle (r_3300)
   diglyceride (1-16:0, 2-18:1) + H2O => H+ + oleate + 1-monoglyceride (16:0)  (lipid particle)
   Genes: RHTO_00361

1902. diglyceride (1-16:0, 2-18:1) transport, mitochondrial membrane-cytoplasm (r_3676)
   diglyceride (1-16:0, 2-18:1) [mitochondrial membrane] <=> diglyceride (1-16:0, 2-18:1) [cytoplasm]
   Note: Modeling reaction required for intercellular transport, gene unknown

1903. diglyceride (1-16:0, 2-18:1) SLIME rxn (t_1654)
   diglyceride (1-16:0, 2-18:1) => 0.59494 diglyceride backbone + 0.25642 C16:0 chain + 0.28246 C18:1 chain  (cytoplasm)

1904. diglyceride (1-16:1, 2-18:1) transport, nucleus-cytoplasm (r_3645)
   diglyceride (1-16:1, 2-18:1) [nucleus] <=> diglyceride (1-16:1, 2-18:1) [cytoplasm]
   Note: Modeling reaction required for intercellular transport, gene unknown

1905. diglyceride (1-16:1, 2-18:1) transport, cytoplasm-ER membrane (r_3559)
   diglyceride (1-16:1, 2-18:1) [cytoplasm] <=> diglyceride (1-16:1, 2-18:1) [endoplasmic reticulum membrane]
   Note: Modeling reaction required for intercellular transport, gene unknown

1906. diglyceride (1-16:1, 2-18:1) [endoplasmic reticulum membrane] SLIME rxn (r_4091)
   diglyceride (1-16:1, 2-18:1) [endoplasmic reticulum membrane] => 0.59294 diglyceride backbone [endoplasmic reticulum membrane] + 0.25441 C16:1 chain [cytoplasm] + 0.28247 C18:1 chain [cytoplasm]
   Note: SLIME reaction

1907. diglyceride (1-16:1, 2-18:1) transport, cytoplasm-lipid particle (r_3593)
   diglyceride (1-16:1, 2-18:1) [cytoplasm] <=> diglyceride (1-16:1, 2-18:1) [lipid particle]
   Note: Modeling reaction required for intercellular transport, gene unknown

1908. diglyceride (1-16:1, 2-18:1) transport, mitochondrial membrane-cytoplasm (r_3677)
   diglyceride (1-16:1, 2-18:1) [mitochondrial membrane] <=> diglyceride (1-16:1, 2-18:1) [cytoplasm]
   Note: Modeling reaction required for intercellular transport, gene unknown

1909. diglyceride (1-16:1, 2-18:1) SLIME rxn (t_1655)
   diglyceride (1-16:1, 2-18:1) => 0.59292 diglyceride backbone + 0.2544 C16:1 chain + 0.28246 C18:1 chain  (cytoplasm)

1910. diglyceride (1-18:0, 2-18:1) transport, nucleus-cytoplasm (r_3646)
   diglyceride (1-18:0, 2-18:1) [nucleus] <=> diglyceride (1-18:0, 2-18:1) [cytoplasm]
   Note: Modeling reaction required for intercellular transport, gene unknown

1911. diglyceride (1-18:0, 2-18:1) transport, cytoplasm-ER membrane (r_3560)
   diglyceride (1-18:0, 2-18:1) [cytoplasm] <=> diglyceride (1-18:0, 2-18:1) [endoplasmic reticulum membrane]
   Note: Modeling reaction required for intercellular transport, gene unknown

1912. diglyceride (1-18:0, 2-18:1) [endoplasmic reticulum membrane] SLIME rxn (r_4093)
   diglyceride (1-18:0, 2-18:1) [endoplasmic reticulum membrane] => 0.62301 diglyceride backbone [endoplasmic reticulum membrane] + 0.28448 C18:0 chain [cytoplasm] + 0.28247 C18:1 chain [cytoplasm]
   Note: SLIME reaction

1913. diglyceride (1-18:0, 2-18:1) transport, cytoplasm-lipid particle (r_3594)
   diglyceride (1-18:0, 2-18:1) [cytoplasm] <=> diglyceride (1-18:0, 2-18:1) [lipid particle]
   Note: Modeling reaction required for intercellular transport, gene unknown

1914. DAG lipase (1-18:0, 2-18:1), lipid particle (r_3302)
   diglyceride (1-18:0, 2-18:1) + H2O => H+ + oleate + 1-monoglyceride (18:0)  (lipid particle)
   Genes: RHTO_00361

1915. diglyceride (1-18:0, 2-18:1) transport, mitochondrial membrane-cytoplasm (t_1148)
   diglyceride (1-18:0, 2-18:1) [mitochondrial membrane] <=> diglyceride (1-18:0, 2-18:1) [cytoplasm]

1916. diglyceride (1-18:0, 2-18:1) SLIME rxn (t_1656)
   diglyceride (1-18:0, 2-18:1) => 0.623 diglyceride backbone + 0.28448 C18:0 chain + 0.28246 C18:1 chain  (cytoplasm)

1917. diglyceride (1-18:1, 2-18:1) transport, nucleus-cytoplasm (r_3647)
   diglyceride (1-18:1, 2-18:1) [nucleus] <=> diglyceride (1-18:1, 2-18:1) [cytoplasm]
   Note: Modeling reaction required for intercellular transport, gene unknown

1918. diglyceride (1-18:1, 2-18:1) transport, cytoplasm-ER membrane (r_3561)
   diglyceride (1-18:1, 2-18:1) [cytoplasm] <=> diglyceride (1-18:1, 2-18:1) [endoplasmic reticulum membrane]
   Note: Modeling reaction required for intercellular transport, gene unknown

1919. diglyceride (1-18:1, 2-18:1) [endoplasmic reticulum membrane] SLIME rxn (r_4095)
   diglyceride (1-18:1, 2-18:1) [endoplasmic reticulum membrane] => 0.621 diglyceride backbone [endoplasmic reticulum membrane] + 0.56493 C18:1 chain [cytoplasm]
   Note: SLIME reaction

1920. diglyceride (1-18:1, 2-18:1) transport, cytoplasm-lipid particle (r_3595)
   diglyceride (1-18:1, 2-18:1) [cytoplasm] <=> diglyceride (1-18:1, 2-18:1) [lipid particle]
   Note: Modeling reaction required for intercellular transport, gene unknown

1921. DAG lipase (1-18:1, 2-18:1), lipid particle (r_3303)
   diglyceride (1-18:1, 2-18:1) + H2O => H+ + oleate + 1-monoglyceride (18:1)  (lipid particle)
   Genes: RHTO_00361

1922. 1-monoglyceride (18:1) SLIME rxn (t_1647)
   1-monoglyceride (18:1) [lipid particle] => 0.35654 1-monoglyceride backbone [lipid particle] + 0.28246 C18:1 chain [cytoplasm]

1923. diglyceride (1-18:1, 2-18:1) transport, mitochondrial membrane-cytoplasm (t_1149)
   diglyceride (1-18:1, 2-18:1) [mitochondrial membrane] <=> diglyceride (1-18:1, 2-18:1) [cytoplasm]

1924. diglyceride (1-18:1, 2-18:1) SLIME rxn (t_1657)
   diglyceride (1-18:1, 2-18:1) => 0.62098 diglyceride backbone + 0.56492 C18:1 chain  (cytoplasm)

1925. H2O transport, cytoplasm-vacuolar membrane (r_3648)
   H2O [cytoplasm] <=> H2O [vacuolar membrane]
   Note: Modeling reaction required for intercellular transport, gene unknown

1926. phosphate transport, cytoplasm-vacuolar membrane (r_3649)
   phosphate [cytoplasm] <=> phosphate [vacuolar membrane]
   Note: Modeling reaction required for intercellular transport, gene unknown

1927. H+ transport, cytoplasm-vacuolar membrane (r_3650)
   H+ [cytoplasm] <=> H+ [vacuolar membrane]
   Note: Modeling reaction required for intercellular transport, gene unknown

1928. ATP transport, cytoplasm-vacuolar membrane (r_3651)
   ATP [cytoplasm] <=> ATP [vacuolar membrane]
   Note: Modeling reaction required for intercellular transport, gene unknown

1929. ADP transport, cytoplasm-vacuolar membrane (r_3652)
   ADP [cytoplasm] <=> ADP [vacuolar membrane]
   Note: Modeling reaction required for intercellular transport, gene unknown

1930. carbon dioxide transport, cytoplasm-vacuolar membrane (r_3653)
   CO2 [cytoplasm] <=> CO2 [vacuolar membrane]
   Note: Modeling reaction required for intercellular transport, gene unknown

1931. 1-phosphatidyl-1D-myo-inositol 3,5-bisphosphate (1-16:0, 2-16:1) transport, vacuolar membrane-cytoplasm (r_3654)
   1-phosphatidyl-1D-myo-inositol 3,5-bisphosphate (1-16:0, 2-16:1) [vacuolar membrane] <=> 1-phosphatidyl-1D-myo-inositol 3,5-bisphosphate (1-16:0, 2-16:1) [cytoplasm]
   Note: Modeling reaction required for intercellular transport, gene unknown

1932. 1-phosphatidyl-1D-myo-inositol 3,5-bisphosphate (1-16:0, 2-16:1) SLIME rxn (t_1492)
   1-phosphatidyl-1D-myo-inositol 3,5-bisphosphate (1-16:0, 2-16:1) => 0.809 1-phosphatidyl-1D-myo-inositol backbone + 0.25642 C16:0 chain + 0.2544 C16:1 chain  (cytoplasm)

1933. 1-phosphatidyl-1D-myo-inositol 3,5-bisphosphate (1-16:1, 2-16:1) transport, vacuolar membrane-cytoplasm (r_3655)
   1-phosphatidyl-1D-myo-inositol 3,5-bisphosphate (1-16:1, 2-16:1) [vacuolar membrane] <=> 1-phosphatidyl-1D-myo-inositol 3,5-bisphosphate (1-16:1, 2-16:1) [cytoplasm]
   Note: Modeling reaction required for intercellular transport, gene unknown

1934. 1-phosphatidyl-1D-myo-inositol 3,5-bisphosphate (1-16:1, 2-16:1) SLIME rxn (t_1493)
   1-phosphatidyl-1D-myo-inositol 3,5-bisphosphate (1-16:1, 2-16:1) => 0.80698 1-phosphatidyl-1D-myo-inositol backbone + 0.5088 C16:1 chain  (cytoplasm)

1935. 1-phosphatidyl-1D-myo-inositol 3,5-bisphosphate (1-18:0, 2-16:1) transport, vacuolar membrane-cytoplasm (r_3656)
   1-phosphatidyl-1D-myo-inositol 3,5-bisphosphate (1-18:0, 2-16:1) [vacuolar membrane] <=> 1-phosphatidyl-1D-myo-inositol 3,5-bisphosphate (1-18:0, 2-16:1) [cytoplasm]
   Note: Modeling reaction required for intercellular transport, gene unknown

1936. 1-phosphatidyl-1D-myo-inositol 3,5-bisphosphate (1-18:0, 2-16:1) SLIME rxn (t_1494)
   1-phosphatidyl-1D-myo-inositol 3,5-bisphosphate (1-18:0, 2-16:1) => 0.83706 1-phosphatidyl-1D-myo-inositol backbone + 0.2544 C16:1 chain + 0.28448 C18:0 chain  (cytoplasm)

1937. 1-phosphatidyl-1D-myo-inositol 3,5-bisphosphate (1-18:1, 2-16:1) transport, vacuolar membrane-cytoplasm (r_3657)
   1-phosphatidyl-1D-myo-inositol 3,5-bisphosphate (1-18:1, 2-16:1) [vacuolar membrane] <=> 1-phosphatidyl-1D-myo-inositol 3,5-bisphosphate (1-18:1, 2-16:1) [cytoplasm]
   Note: Modeling reaction required for intercellular transport, gene unknown

1938. 1-phosphatidyl-1D-myo-inositol 3,5-bisphosphate (1-18:1, 2-16:1) SLIME rxn (t_1495)
   1-phosphatidyl-1D-myo-inositol 3,5-bisphosphate (1-18:1, 2-16:1) => 0.83504 1-phosphatidyl-1D-myo-inositol backbone + 0.2544 C16:1 chain + 0.28246 C18:1 chain  (cytoplasm)

1939. 1-phosphatidyl-1D-myo-inositol 3,5-bisphosphate (1-16:0, 2-18:1) transport, vacuolar membrane-cytoplasm (r_3658)
   1-phosphatidyl-1D-myo-inositol 3,5-bisphosphate (1-16:0, 2-18:1) [vacuolar membrane] <=> 1-phosphatidyl-1D-myo-inositol 3,5-bisphosphate (1-16:0, 2-18:1) [cytoplasm]
   Note: Modeling reaction required for intercellular transport, gene unknown

1940. 1-phosphatidyl-1D-myo-inositol 3,5-bisphosphate (1-16:0, 2-18:1) SLIME rxn (t_1496)
   1-phosphatidyl-1D-myo-inositol 3,5-bisphosphate (1-16:0, 2-18:1) => 0.83706 1-phosphatidyl-1D-myo-inositol backbone + 0.25642 C16:0 chain + 0.28246 C18:1 chain  (cytoplasm)

1941. 1-phosphatidyl-1D-myo-inositol 3,5-bisphosphate (1-16:1, 2-18:1) transport, vacuolar membrane-cytoplasm (r_3659)
   1-phosphatidyl-1D-myo-inositol 3,5-bisphosphate (1-16:1, 2-18:1) [vacuolar membrane] <=> 1-phosphatidyl-1D-myo-inositol 3,5-bisphosphate (1-16:1, 2-18:1) [cytoplasm]
   Note: Modeling reaction required for intercellular transport, gene unknown

1942. 1-phosphatidyl-1D-myo-inositol 3,5-bisphosphate (1-16:1, 2-18:1) SLIME rxn (t_1497)
   1-phosphatidyl-1D-myo-inositol 3,5-bisphosphate (1-16:1, 2-18:1) => 0.83504 1-phosphatidyl-1D-myo-inositol backbone + 0.2544 C16:1 chain + 0.28246 C18:1 chain  (cytoplasm)

1943. 1-phosphatidyl-1D-myo-inositol 3,5-bisphosphate (1-18:0, 2-18:1) transport, vacuolar membrane-cytoplasm (r_3660)
   1-phosphatidyl-1D-myo-inositol 3,5-bisphosphate (1-18:0, 2-18:1) [vacuolar membrane] <=> 1-phosphatidyl-1D-myo-inositol 3,5-bisphosphate (1-18:0, 2-18:1) [cytoplasm]
   Note: Modeling reaction required for intercellular transport, gene unknown

1944. 1-phosphatidyl-1D-myo-inositol 3,5-bisphosphate (1-18:0, 2-18:1) SLIME rxn (t_1498)
   1-phosphatidyl-1D-myo-inositol 3,5-bisphosphate (1-18:0, 2-18:1) => 0.86512 1-phosphatidyl-1D-myo-inositol backbone + 0.28448 C18:0 chain + 0.28246 C18:1 chain  (cytoplasm)

1945. 1-phosphatidyl-1D-myo-inositol 3,5-bisphosphate (1-18:1, 2-18:1) transport, vacuolar membrane-cytoplasm (r_3661)
   1-phosphatidyl-1D-myo-inositol 3,5-bisphosphate (1-18:1, 2-18:1) [vacuolar membrane] <=> 1-phosphatidyl-1D-myo-inositol 3,5-bisphosphate (1-18:1, 2-18:1) [cytoplasm]
   Note: Modeling reaction required for intercellular transport, gene unknown

1946. 1-phosphatidyl-1D-myo-inositol 3,5-bisphosphate (1-18:1, 2-18:1) SLIME rxn (t_1499)
   1-phosphatidyl-1D-myo-inositol 3,5-bisphosphate (1-18:1, 2-18:1) => 0.8631 1-phosphatidyl-1D-myo-inositol backbone + 0.56492 C18:1 chain  (cytoplasm)

1947. H2O transport, cytoplasm-Golgi membrane (r_3662)
   H2O [cytoplasm] <=> H2O [Golgi membrane]
   Note: Modeling reaction required for intercellular transport, gene unknown

1948. phosphate transport, cytoplasm-Golgi membrane (r_3663)
   phosphate [cytoplasm] <=> phosphate [Golgi membrane]
   Note: Modeling reaction required for intercellular transport, gene unknown

1949. H+ transport, cytoplasm-Golgi membrane (r_3664)
   H+ [cytoplasm] <=> H+ [Golgi membrane]
   Note: Modeling reaction required for intercellular transport, gene unknown

1950. carbon dioxide transport, cytoplasm-Golgi membrane (r_3665)
   CO2 [cytoplasm] <=> CO2 [Golgi membrane]
   Note: Modeling reaction required for intercellular transport, gene unknown

1951. ATP transport, cytoplasm-Golgi membrane (r_3666)
   ATP [cytoplasm] <=> ATP [Golgi membrane]
   Note: Modeling reaction required for intercellular transport, gene unknown

1952. ADP transport, cytoplasm-Golgi membrane (r_3667)
   ADP [cytoplasm] <=> ADP [Golgi membrane]
   Note: Modeling reaction required for intercellular transport, gene unknown

1953. H2O transport, cytoplasm-mitochondrial membrane (r_3668)
   H2O [cytoplasm] <=> H2O [mitochondrial membrane]
   Note: Modeling reaction required for intercellular transport, gene unknown

1954. carbon dioxide transport, cytoplasm-mitochondrial membrane (r_3669)
   CO2 [cytoplasm] <=> CO2 [mitochondrial membrane]
   Note: Modeling reaction required for intercellular transport, gene unknown

1955. palmitoleoyl-CoA transport, cytoplasm-mitochondrial membrane (r_3670)
   palmitoleoyl-CoA(4-) [cytoplasm] <=> palmitoleoyl-CoA(4-) [mitochondrial membrane]
   Note: Modeling reaction required for intercellular transport, gene unknown

1956. oleoyl-CoA transport, cytoplasm-mitochondrial membrane (r_3671)
   oleoyl-CoA [cytoplasm] <=> oleoyl-CoA [mitochondrial membrane]
   Note: Modeling reaction required for intercellular transport, gene unknown

1957. lysoPC acyltransferase (1-16:0, 2-18:1), mitochondrial membrane (r_2813)
   1-acylglycerophosphocholine (16:0) + oleoyl-CoA => phosphatidylcholine(1-16:0, 2-18:1) + CoA  (mitochondrial membrane)

1958. lysoPC acyltransferase (1-18:0, 2-18:1), mitochondrial membrane (r_2817)
   1-acylglycerophosphocholine (18:0) + oleoyl-CoA => phosphatidylcholine(1-18:0, 2-18:1) + CoA  (mitochondrial membrane)

1959. lysoPC acyltransferase (1-18:1, 2-18:1), mitochondrial membrane (r_2819)
   1-acylglycerophosphocholine (18:1) + oleoyl-CoA => phosphatidylcholine(1-18:1, 2-18:1) + CoA  (mitochondrial membrane)

1960. lysoPC acyltransferase (1-18:2, 2-18:1), mitochondrial membrane (t_0628)
   1-acylglycerophosphocholine (18:2) + oleoyl-CoA => phosphatidylcholine(1-18:2, 2-18:1) + CoA  (mitochondrial membrane)

1961. lysoPC acyltransferase (1-18:3, 2-18:1), mitochondrial membrane (t_0629)
   1-acylglycerophosphocholine (18:3) + oleoyl-CoA => phosphatidylcholine(1-18:3, 2-18:1) + CoA  (mitochondrial membrane)

1962. coenzyme A transport, mitochondrial membrane-cytoplasm (r_3680)
   CoA [mitochondrial membrane] <=> CoA [cytoplasm]
   Note: Modeling reaction required for intercellular transport, gene unknown

1963. TAG (1-16:0, 2-16:1, 3-16:0) transport, ER membrane-lipid particle (r_3685)
   triglyceride (1-16:0, 2-16:1, 3-16:0) [endoplasmic reticulum membrane] <=> triglyceride (1-16:0, 2-16:1, 3-16:0) [lipid particle]
   Note: Modeling reaction required for intercellular transport, gene unknown

1964. TAG (1-16:0, 2-16:1, 3-16:1) transport, ER membrane-lipid particle (r_3686)
   triglyceride (1-16:0, 2-16:1, 3-16:1) [endoplasmic reticulum membrane] <=> triglyceride (1-16:0, 2-16:1, 3-16:1) [lipid particle]
   Note: Modeling reaction required for intercellular transport, gene unknown

1965. TAG (1-16:0, 2-16:1, 3-18:0) transport, ER membrane-lipid particle (r_3687)
   triglyceride (1-16:0, 2-16:1, 3-18:0) [endoplasmic reticulum membrane] <=> triglyceride (1-16:0, 2-16:1, 3-18:0) [lipid particle]
   Note: Modeling reaction required for intercellular transport, gene unknown

1966. TAG (1-16:0, 2-16:1, 3-18:1) transport, ER membrane-lipid particle (r_3688)
   triglyceride (1-16:0, 2-16:1, 3-18:1) [endoplasmic reticulum membrane] <=> triglyceride (1-16:0, 2-16:1, 3-18:1) [lipid particle]
   Note: Modeling reaction required for intercellular transport, gene unknown

1967. TAG (1-16:1, 2-16:1, 3-16:0) transport, ER membrane-lipid particle (r_3689)
   triglyceride (1-16:1, 2-16:1, 3-16:0) [endoplasmic reticulum membrane] <=> triglyceride (1-16:1, 2-16:1, 3-16:0) [lipid particle]
   Note: Modeling reaction required for intercellular transport, gene unknown

1968. TAG (1-16:1, 2-16:1, 3-16:1) transport, ER membrane-lipid particle (r_3690)
   triglyceride (1-16:1, 2-16:1, 3-16:1) [endoplasmic reticulum membrane] <=> triglyceride (1-16:1, 2-16:1, 3-16:1) [lipid particle]
   Note: Modeling reaction required for intercellular transport, gene unknown

1969. TAG (1-16:1, 2-16:1, 3-18:0) transport, ER membrane-lipid particle (r_3691)
   triglyceride (1-16:1, 2-16:1, 3-18:0) [endoplasmic reticulum membrane] <=> triglyceride (1-16:1, 2-16:1, 3-18:0) [lipid particle]
   Note: Modeling reaction required for intercellular transport, gene unknown

1970. TAG (1-16:1, 2-16:1, 3-18:1) transport, ER membrane-lipid particle (r_3692)
   triglyceride (1-16:1, 2-16:1, 3-18:1) [endoplasmic reticulum membrane] <=> triglyceride (1-16:1, 2-16:1, 3-18:1) [lipid particle]
   Note: Modeling reaction required for intercellular transport, gene unknown

1971. TAG (1-18:0, 2-16:1, 3-16:0) transport, ER membrane-lipid particle (r_3693)
   triglyceride (1-18:0, 2-16:1, 3-16:0) [endoplasmic reticulum membrane] <=> triglyceride (1-18:0, 2-16:1, 3-16:0) [lipid particle]
   Note: Modeling reaction required for intercellular transport, gene unknown

1972. TAG (1-18:0, 2-16:1, 3-16:1) transport, ER membrane-lipid particle (r_3694)
   triglyceride (1-18:0, 2-16:1, 3-16:1) [endoplasmic reticulum membrane] <=> triglyceride (1-18:0, 2-16:1, 3-16:1) [lipid particle]
   Note: Modeling reaction required for intercellular transport, gene unknown

1973. TAG (1-18:0, 2-16:1, 3-18:0) transport, ER membrane-lipid particle (r_3695)
   triglyceride (1-18:0, 2-16:1, 3-18:0) [endoplasmic reticulum membrane] <=> triglyceride (1-18:0, 2-16:1, 3-18:0) [lipid particle]
   Note: Modeling reaction required for intercellular transport, gene unknown

1974. TAG (1-18:0, 2-16:1, 3-18:1) transport, ER membrane-lipid particle (r_3696)
   triglyceride (1-18:0, 2-16:1, 3-18:1) [endoplasmic reticulum membrane] <=> triglyceride (1-18:0, 2-16:1, 3-18:1) [lipid particle]
   Note: Modeling reaction required for intercellular transport, gene unknown

1975. TAG (1-18:1, 2-16:1, 3-16:0) transport, ER membrane-lipid particle (r_3697)
   triglyceride (1-18:1, 2-16:1, 3-16:0) [endoplasmic reticulum membrane] <=> triglyceride (1-18:1, 2-16:1, 3-16:0) [lipid particle]
   Note: Modeling reaction required for intercellular transport, gene unknown

1976. TAG (1-18:1, 2-16:1, 3-16:1) transport, ER membrane-lipid particle (r_3698)
   triglyceride (1-18:1, 2-16:1, 3-16:1) [endoplasmic reticulum membrane] <=> triglyceride (1-18:1, 2-16:1, 3-16:1) [lipid particle]
   Note: Modeling reaction required for intercellular transport, gene unknown

1977. TAG (1-18:1, 2-16:1, 3-18:0) transport, ER membrane-lipid particle (r_3699)
   triglyceride (1-18:1, 2-16:1, 3-18:0) [endoplasmic reticulum membrane] <=> triglyceride (1-18:1, 2-16:1, 3-18:0) [lipid particle]
   Note: Modeling reaction required for intercellular transport, gene unknown

1978. TAG (1-18:1, 2-16:1, 3-18:1) transport, ER membrane-lipid particle (r_3700)
   triglyceride (1-18:1, 2-16:1, 3-18:1) [endoplasmic reticulum membrane] <=> triglyceride (1-18:1, 2-16:1, 3-18:1) [lipid particle]
   Note: Modeling reaction required for intercellular transport, gene unknown

1979. TAG (1-16:0, 2-18:1, 3-16:0) transport, ER membrane-lipid particle (r_3701)
   triglyceride (1-16:0, 2-18:1, 3-16:0) [endoplasmic reticulum membrane] <=> triglyceride (1-16:0, 2-18:1, 3-16:0) [lipid particle]
   Note: Modeling reaction required for intercellular transport, gene unknown

1980. TAG lipase (1-16:0, 2-18:1, 3-16:0), lipid particle (r_3280)
   triglyceride (1-16:0, 2-18:1, 3-16:0) + H2O => H+ + palmitate + diglyceride (1-16:0, 2-18:1)  (lipid particle)
   Genes: RHTO_00361

1981. TAG (1-16:0, 2-18:1, 3-16:1) transport, ER membrane-lipid particle (r_3702)
   triglyceride (1-16:0, 2-18:1, 3-16:1) [endoplasmic reticulum membrane] <=> triglyceride (1-16:0, 2-18:1, 3-16:1) [lipid particle]
   Note: Modeling reaction required for intercellular transport, gene unknown

1982. TAG (1-16:0, 2-18:1, 3-18:0) transport, ER membrane-lipid particle (r_3703)
   triglyceride (1-16:0, 2-18:1, 3-18:0) [endoplasmic reticulum membrane] <=> triglyceride (1-16:0, 2-18:1, 3-18:0) [lipid particle]
   Note: Modeling reaction required for intercellular transport, gene unknown

1983. TAG (1-16:0, 2-18:1, 3-18:1) transport, ER membrane-lipid particle (r_3704)
   triglyceride (1-16:0, 2-18:1, 3-18:1) [endoplasmic reticulum membrane] <=> triglyceride (1-16:0, 2-18:1, 3-18:1) [lipid particle]
   Note: Modeling reaction required for intercellular transport, gene unknown

1984. TAG (1-16:1, 2-18:1, 3-16:0) transport, ER membrane-lipid particle (r_3705)
   triglyceride (1-16:1, 2-18:1, 3-16:0) [endoplasmic reticulum membrane] <=> triglyceride (1-16:1, 2-18:1, 3-16:0) [lipid particle]
   Note: Modeling reaction required for intercellular transport, gene unknown

1985. TAG (1-16:1, 2-18:1, 3-16:1) transport, ER membrane-lipid particle (r_3706)
   triglyceride (1-16:1, 2-18:1, 3-16:1) [endoplasmic reticulum membrane] <=> triglyceride (1-16:1, 2-18:1, 3-16:1) [lipid particle]
   Note: Modeling reaction required for intercellular transport, gene unknown

1986. TAG (1-16:1, 2-18:1, 3-18:0) transport, ER membrane-lipid particle (r_3707)
   triglyceride (1-16:1, 2-18:1, 3-18:0) [endoplasmic reticulum membrane] <=> triglyceride (1-16:1, 2-18:1, 3-18:0) [lipid particle]
   Note: Modeling reaction required for intercellular transport, gene unknown

1987. TAG (1-16:1, 2-18:1, 3-18:1) transport, ER membrane-lipid particle (r_3708)
   triglyceride (1-16:1, 2-18:1, 3-18:1) [endoplasmic reticulum membrane] <=> triglyceride (1-16:1, 2-18:1, 3-18:1) [lipid particle]
   Note: Modeling reaction required for intercellular transport, gene unknown

1988. TAG (1-18:0, 2-18:1, 3-16:0) transport, ER membrane-lipid particle (r_3709)
   triglyceride (1-18:0, 2-18:1, 3-16:0) [endoplasmic reticulum membrane] <=> triglyceride (1-18:0, 2-18:1, 3-16:0) [lipid particle]
   Note: Modeling reaction required for intercellular transport, gene unknown

1989. TAG lipase (1-18:0, 2-18:1, 3-16:0), lipid particle (r_3288)
   triglyceride (1-18:0, 2-18:1, 3-16:0) + H2O => H+ + palmitate + diglyceride (1-18:0, 2-18:1)  (lipid particle)
   Genes: RHTO_00361

1990. TAG (1-18:0, 2-18:1, 3-16:1) transport, ER membrane-lipid particle (r_3710)
   triglyceride (1-18:0, 2-18:1, 3-16:1) [endoplasmic reticulum membrane] <=> triglyceride (1-18:0, 2-18:1, 3-16:1) [lipid particle]
   Note: Modeling reaction required for intercellular transport, gene unknown

1991. TAG (1-18:0, 2-18:1, 3-18:0) transport, ER membrane-lipid particle (r_3711)
   triglyceride (1-18:0, 2-18:1, 3-18:0) [endoplasmic reticulum membrane] <=> triglyceride (1-18:0, 2-18:1, 3-18:0) [lipid particle]
   Note: Modeling reaction required for intercellular transport, gene unknown

1992. TAG lipase (1-18:0, 2-18:1, 3-18:0), lipid particle (r_3290)
   triglyceride (1-18:0, 2-18:1, 3-18:0) + H2O => H+ + stearate + diglyceride (1-18:0, 2-18:1)  (lipid particle)
   Genes: RHTO_00361

1993. TAG (1-18:0, 2-18:1, 3-18:1) transport, ER membrane-lipid particle (r_3712)
   triglyceride (1-18:0, 2-18:1, 3-18:1) [endoplasmic reticulum membrane] <=> triglyceride (1-18:0, 2-18:1, 3-18:1) [lipid particle]
   Note: Modeling reaction required for intercellular transport, gene unknown

1994. TAG (1-18:1, 2-18:1, 3-16:0) transport, ER membrane-lipid particle (r_3713)
   triglyceride (1-18:1, 2-18:1, 3-16:0) [endoplasmic reticulum membrane] <=> triglyceride (1-18:1, 2-18:1, 3-16:0) [lipid particle]
   Note: Modeling reaction required for intercellular transport, gene unknown

1995. TAG lipase (1-18:1, 2-18:1, 3-16:0), lipid particle (r_3292)
   triglyceride (1-18:1, 2-18:1, 3-16:0) + H2O => H+ + palmitate + diglyceride (1-18:1, 2-18:1)  (lipid particle)
   Genes: RHTO_00361

1996. TAG (1-18:1, 2-18:1, 3-16:1) transport, ER membrane-lipid particle (r_3714)
   triglyceride (1-18:1, 2-18:1, 3-16:1) [endoplasmic reticulum membrane] <=> triglyceride (1-18:1, 2-18:1, 3-16:1) [lipid particle]
   Note: Modeling reaction required for intercellular transport, gene unknown

1997. TAG (1-18:1, 2-18:1, 3-18:0) transport, ER membrane-lipid particle (r_3715)
   triglyceride (1-18:1, 2-18:1, 3-18:0) [endoplasmic reticulum membrane] <=> triglyceride (1-18:1, 2-18:1, 3-18:0) [lipid particle]
   Note: Modeling reaction required for intercellular transport, gene unknown